Pathway figure: Gene Expression Changes during the Development of Acute Lung Injury Role of Transforming Growth Factor B
Paper: Gene Expression Changes during the Development of Acute Lung Injury Role of Transforming Growth Factor β. Scott C. Wesselkamper, et al. Am J Respir Crit Care Med. 2005 Dec 1;172(11):1399-1411. PMC2718437
Automatic matches of the figure's words to Homo sapiens gene names (unchecked): PLG, PLAUR, SERPINF2, SERPINB2, SERPINE1, PLAU, PLAT, MET

Caption: Expression changes in genes of the fibrinolysis signaling pathway in lungs of mice exposed to nickel for 72 h as measured by oligonucleotide microarray and RT-PCR. (A) Changes in gene expression are expressed using the GenMAPP format. Genes that were increased at least 1.5-fold over control values and had a significance value of p ⩽ 0.05 are labeled in red. Those genes that were decreased at least 1.5-fold from control values and had a significance value of p ⩽ 0.05 are labeled in green. Those genes that did not meet the aforementioned criteria are labeled in gray, and those genes that were not on the array are labeled in white. (B) RT-PCR analysis of serine (or cysteine) proteinase inhibitor, clade E, member 1 (Serpine1) mRNA after 24, 48, or 72 h of exposure. Data are presented as fold changes over control values (n = 5 mice/group, means ± SEM) and are normalized to Rps2 expression. * Denotes significant difference from nonexposed control group, p < 0.05.
